Caption: Hypothetical schematic image of the pathogenesis pathway for Alzheimer’s disease is shown. Inflammation trigger, amyloid-β, X-ray, and UV irradiation all contribute to the ROS formation. The uncontrolled generation of ROS and oxidative stress mediated by inflammation and/or amyloid-β might contribute to neuron apoptosis via the hyper-phosphorylation of tau protein. Note that some critical pathways such as NADPH oxidase activation have been omitted for clarity.
Paper: Implications of PI3K/AKT/PTEN Signaling on Superoxide Dismutases Expression and in the Pathogenesis of Alzheimer’s Disease. Satoru Matsuda, et al. Diseases. 2018 Jun;6(2):28. PMC6023281, F1
Pathway figure: Hypothetical schematic image of the pathogenesis pathway for Alzheimer’s disease is shown
